Organism: Salmonella newport (strain SL254)

Member: Bifunctional protein FolD, gene folD (SNSL254_A0595), UniProt B4SXP7, EC 1.5.1.5, 3.5.4.9
  (6R)-5,10-methylene-5,6,7,8-tetrahydrofolate + NADP(+) = (6R)-5,10-methenyltetrahydrofolate + NADPH [RHEA:22812]
  (6R)-5,10-methenyltetrahydrofolate + H2O = (6R)-10-formyltetrahydrofolate + H(+) [RHEA:23700]
  Evidence for the pathway: by sequence model
Member: Serine hydroxymethyltransferase, gene glyA (SNSL254_A2755), UniProt B4T1D1, EC 2.1.2.1
  (6R)-5,10-methylene-5,6,7,8-tetrahydrofolate + glycine + H2O = (6S)-5,6,7,8-tetrahydrofolate + L-serine [RHEA:15481]
  Cofactors: pyridoxal 5'-phosphate
  Location: Cytoplasm
  Evidence for the pathway: by sequence model

Pathway: tetrahydrofolate interconversion (one-carbon metabolism) in Salmonella newport (strain SL254).
